CCDC47: innate immunity interactions
Curated in InnateDB. Organism: Homo sapiens.

- Complex of 11 interactors (physical association). anti tag coimmunoprecipitation, epithelial cell, embryonic kidney cell line, PMID 21903422
- Complex of 13 interactors (physical association). anti tag coimmunoprecipitation, epithelial cell, embryonic kidney cell line, PMID 21903422
- Complex of 15 interactors (physical association). anti tag coimmunoprecipitation, epithelial cell, embryonic kidney cell line, PMID 21903422
- Complex of 18 interactors (physical association). anti tag coimmunoprecipitation, epithelial cell, embryonic kidney cell line, PMID 21903422
- Complex of 22 interactors (physical association). anti tag coimmunoprecipitation, epithelial cell, embryonic kidney cell line, PMID 21903422
- Complex of 28 interactors (physical association). anti tag coimmunoprecipitation, epithelial cell, embryonic kidney cell line, PMID 21903422
- EGR1 interacts with CCDC47 (physical association; CCDC47 dna). chromatin immunoprecipitation assay, prostate cancer cell line, PMID 19032775